O-Methylsterigmatocystin (cpd02317) in ModelSEED biochemistry

formula C19H14O6, charge 0, mass 338.0; SMILES COc1cccc2oc3c4c(cc(OC)c3c(=O)c12)O[C@H]1OC=C[C@@H]41; InChIKey JKUJKKGMOZDDJV-ZRNGKTOUSA-N

Synonyms: (3aR,12cS)-6,8-dimethoxy-3a,12c-dihydro-7H-furo[3',2':4,5]furo[2,3-c]xanthen-7-one; 7-O-Methylsterigmatocystin; 8-O-methylsterigmatocystin; 8-O-Methylsterigmatocystin; O-Methyl sterigmatocystin

KEGG C03686; MetaCyc CPD-7157; ChEBI 18171

Formed in:
- S-Adenosyl-L-methionine + Sterigmatocystin <=> S-Adenosyl-homocysteine + H+ + O-Methylsterigmatocystin (rxn02231, EC 2.1.1.110)
Consumed in:
- 2 NADPH + 2 O2 + 2 H+ + O-Methylsterigmatocystin => H2O + 2 NADP + CO2 + Methanol + Aflatoxin B1 (rxn25625, EC 1.14.13.175)
- O-Methylsterigmatocystin => Aflatoxin G1 (rxn25627)
- 2 O2 + O-Methylsterigmatocystin + 2 Reduced flavin <=> H2O + CO2 + 2 H+ + Methanol + Aflatoxin B1 + 2 Flavin (rxn45353, EC 1.14.14.117)
- 2 O2 + O-Methylsterigmatocystin + 2 reduced [NADPH--hemoprotein reductase] <=> H2O + CO2 + 2 H+ + Methanol + Aflatoxin B1 + 2 oxidized [NADPH--hemoprotein reductase] (rxn50424)